Regulon: lrp regulon
Species: Corynebacterium glutamicum ATCC 13032
Database: CoryneRegNet 7
Regulator gene: cg0313

Activated targets (3):
- lrp (cg0313): experimental
Operon starting at cg0314
  - brnF (cg0314): experimental, PMID 12081967
  - brnE (cg0315): experimental, PMID 12081967
